Pathway figure: Mechanical stimulation activates cellular signaling pathways for OP prevention and treatment
Paper: Research Progress on Dance Training as a Mechanical Stimulus for the Prevention and Treatment of Osteoporosis: A Narrative Review. Yunli Jia, et al. Int J Mol Sci. 2026 Mar;27(5). PMC12985125, F1
Automatic matches of the figure's words to Homo sapiens gene names (unchecked): LRP6, LRP5, SOST, DKK1, SMAD1, SMAD5, RUNX2

Caption: Mechanical stimulation activates cellular signaling pathways for OP prevention and treatment. Mechanical stimulation exerts a bone-protective effect by activating the Wnt/β-catenin pathway, PI3K/Akt/mTOR signaling pathway, TGF-β/BMP/SMAD pathway, and ERK/MAPK signaling pathway, promoting integrin expression, and reducing the RANKL/OPG ratio
